11-cis-Retinal
KEGG compound C02110
Also called: 11-cis-Vitamin A aldehyde; 11-cis-Retinene

[Properties]
* Formula: C20H28O
* Exact mass: 284.2140
* Mol weight: 284.43

[Reactions]
* Retinal <=> 11-cis-Retinal (R02126)
* Rhodopsin <=> 11-cis-Retinal (R02904)
* 11-cis-Retinol + NAD+ <=> 11-cis-Retinal + NADH + H+ (R03048, EC 1.1.1.315, 1.1.1.-)
* 11-cis-Retinal <=> Iodopsin (R03836)
* 11-cis-Retinol + NADP+ <=> 11-cis-Retinal + NADPH + H+ (R08380, EC 1.1.1.-)

[Pathways]
* Retinol metabolism (map00830)
* Metabolic pathways (map01100)
* Phototransduction (map04744)

[Classification]
* Lipids > PR  Prenol lipids > PR01 Isoprenoids > PR0109 Retinoids

[Cross-references]
* PubChem: 5192
* ChEBI: 16066
* LIPIDMAPS: LMPR01090003
* J-GLOBAL: J439.005I
